A drug

Properties
- Formula: C4422H6820N1168O1363S31
- Exact mass: 99085.1600
- Mol weight: 99146.54
- Type: Peptide Monoclonal antibody
- Sequence: (A chain) EVQLVESGGG LVQPGGSLRL SCAASGYTFT SYWLHWVRQA PGKGLEWVGM IDPSNSDTRF NPNFKDRFTI SADTSKNTAY LQMNSLRAED TAVYYCATYR SYVTPLDYWG QGTLVTVSSA STKGPSVFPL APSSKSTSGG TAALGCLVKD YFPEPVTVSW NSGALTSGVH TFPAVLQSSG LYSLSSVVTV PSSSLGTQTY ICNVNHKPSN TKVDKKVEPK SCDKTHTCPP CPAPELLGGP SVFLFPPKPK DTLMISRTPE VTCVVVDVSH EDPEVKFNWY VDGVEVHNAK TKPREEQYNS TYRVVSVLTV LHQDWLNGKE YKCKVSNKAL PAPIEKTISK AKGQPREPQV YTLPPSREEM TKNQVSLSCA VKGFYPSDIA VEWESNGQPE NNYKTTPPVL DSDGSFFLVS KLTVDKSRWQ QGNVFSCSVM HEALHNHYTQ KSLSLSPGK (B chain) DKTHTCPPCP APELLGGPSV FLFPPKPKDT LMISRTPEVT CVVVDVSHED PEVKFNWYVD GVEVHNAKTK PREEQYNSTY RVVSVLTVLH QDWLNGKEYK CKVSNKALPA PIEKTISKAK GQPREPQVYT LPPSREEMTK NQVSLWCLVK GFYPSDIAVE WESNGQPENN YKTTPPVLDS DGSFFLYSKL TVDKSRWQQG NVFSCSVMHE ALHNHYTQKS LSLSPGK (C chain) DIQMTQSPSS LSASVGDRVT ITCKSSQSLL YTSSQKNYLA WYQQKPGKAP KLLIYWASTR ESGVPSRFSG SGSGTDFTLT ISSLQPEDFA TYYCQQYYAY PWTFGQGTKV EIKRTVAAPS VFIFPPSDEQ LKSGTASVVC LLNNFYPREA KVQWKVDNAL QSGNSQESVT EQDSKDSTYS LSSTLTLSKA DYEKHKVYAC EVTHQGLSSP VTKSFNRGEC (Disulfide bridge: A22-A96, A146-A202, A222-C220, A228-B6, A231-B9, A263-A323, A369-A427, B41-B101, B147-B205, C23-C94, C140-C200)

Efficacy
- Antineoplastic, Anti-MET antibody

Targets
- MET

Pathways of the targets
- Focal adhesion (hsa04510)
- Adherens junction (hsa04520)
- Pathways in cancer (hsa05200)

The drug described above: Onartuzumab (USAN/INN)
KEGG drug D09941
Also called: Onartuzumab (genetical recombination) (JAN)

Classification
- Target-based classification of drugs > Protein kinases > Receptor tyrosine kinases (RTK) > MET family > MET

Cross-references
- CAS: 1133766-06-9
- PubChem: 135626673
